SNR39B (SGD:S000007303)
GO-CAM causal activity model. Organism: Saccharomyces cerevisiae S288C.

Annotated activities:
- SNR39B acts in rRNA methylation [PMID 10024243]
- SNR39B has rRNA 2'-O-ribose methylation guide activity [PMID 10024243]
Other statements:
- SNR39B (located in nucleolus) [PMID 10024243]
- SNR39B (part of box C/D methylation guide snoRNP complex) [PMID 10024243]